Pathway figure: SM is the most abundant sphingophospholipid in the nucleus and a major component of chromatin (; )
Paper: Nuclear Lipid Mediators: Role of Nuclear Sphingolipids and Sphinosine-1-Phosphate Signaling in Epigenetic Regulation of Inflammation and Gene Expression. Panfeng Fu, et al. J Cell Biochem. 2018 Aug;119(8):6337-6353. PMC6023743, F2

Caption: SM is the most abundant sphingophospholipid in the nucleus and a major component of chromatin (; ). Additionally, SM is also enriched in nuclear matrix (). Nuclear SM metabolism is independent from the Golgi/ER; its levels are in a dynamic state in the nucleus and modulated by high fat diet, stress, cell cycle and tissue regeneration. Rats on high fat diet revealed elevated SM and ceramide levels in both liver homogenates and hepatocellular nuclei with a shift towards greater fatty acid saturation status in SM and ceramide (Cer) (). Enzymes regulating SM biosynthesis and catabolism have been identified in the nucleus and nuclear fractions. In the nucleus, the primary pathway involved in generation of SM requires de novo biosynthesis of the Cer intermediate from palmitoyl-CoA and L-serine. Condensation of palmitoyl CoA and L-serine to 3-ketosphinganine is mediated by serine palmitoyl transferase, the rate limiting enzyme in SM biosynthesis, while other enzymes involved in Cer generation are 3-ketosphinganine reductase, Cer synthase and Cer desaturase (). Conversion of Cer to D-erythro-N-palmitoyl-sphingosine-1-phosphocholine (SM) requires SM synthase 1 or 2, which utilize phosphocholine derived from nuclear PC, which is present in both the chromatin and NE (). SM generated in the nucleus is metabolized by neutral sphingomyelinase (nSMase), first detected in the nuclear matrix of rat ascites hepatoma cells () and subsequently in NE (), chromatin (), and nuclear matrix (). Another SM metabolizing enzyme that carries out the reverse reaction of SM-synthase, namely transfer of phosphocholine from SM to DAG with the formation of PC was detected in rat liver chromatin (). The role of SM-synthase and reverse SM-synthase in chromatin is unclear; however these two enzymes may modulate Cer/DAG ratio in the chromatin and thus regulate proliferation or apoptosis (). Recent studies on intra-nuclear SM localization in various cell types were carried out using nSMase conjugated to colloidal gold particles and transmission electron microscopy, which revealed preferential localization of SM within the peri-chromatin region (). Further, microinjection of SMase into living cell nucleus led to deterioration of nuclear structures supporting the intra-nuclear SM association with transcriptionally active ribosomal genes within the dense fibrillar component of the nucleolus and possible involvement of SM in internal nuclear architecture and mRNA processing (). However, it is unclear if the resultant loss of SM or accumulation of Cer is responsible for the rapid degradation of intra-nuclear structure. It is not only SM, but also nSMase and SM synthase that appear to be associated with intra-nuclear complexes containing STAT3, a transcriptional factor, showing SM and its metabolizing enzymes to be part of the newly synthesized double stranded RNA in active chromatin (). Nuclear SM also interacts with CHOL and PC in nuclear lipid microdomains (NLMs) (; ) and the ratio of CHOL/SM/PC is higher in nuclear matrix during rat liver regeneration suggesting an inverse relationship between nuclear matrix fluidity and DNA synthesis (). Thus, NLMs may facilitate cross-talk between glycerolipids, sphingolipids, CHOL and lipid mediators generated by metabolic enzymes, which regulate cellular processes such as proliferation, apoptosis and cell cycle in normal and pathological situations. Interestingly, NLMs isolated from hepatocytes and hepatoma cells showed a shift in the ratio between very long chain fatty acid (C24:0) and long chain fatty acid (C16:0). In hepatoma cells, NLMs had a higher proportion of C16:0 fatty acid compared to C24:0 in SM fraction, an increase in the expression of STAT3, Raf1 and PKC δ and a decrease in relative levels of vitamin D receptors () indicating a potential link between enhanced dynamic properties of NLMs with increasing shuttling of signaling proteins in the nucleus of cancer cells. Increased expression of PKC δ and SM synthase and decreased SMase activities in murine melanoma cell line compared to the wild type resulted in elevated DAG and decreased ceramide pools in the nucleus, (). The inhibition of SMase, in turn, may increase nuclear SM-synthase activity and enrichment of nuclear SM pool or alter the ratio of Cer to DAG levels in the nucleus to modulate nuclear signaling. Interestingly, exposure of non-Hodgkin lymphoblastic lymphoma cells to gentamycin, an aminoglycoside antibiotic, stimulated cytosolic SMase, inhibited nuclear SMase, increased nuclear SM-synthase activity with elevated nuclear SM levels and induced cell death (). Further analysis of nuclear fractions and NLMs using lipidomics and proteomics should allow identification, quantification and association between SM and its metabolites with proteins in the nucleus, chromatin and nuclear matrix.
